Reaction: UDP (MNXM1102128) + Chondroitin sulfate A (GalNAc4S-GlcA) and B (IdoA2S-GalNAc4S), precursor 3 (MNXM147449) = UDP-N-acetyl-alpha-D-glucosamine (MNXM1104529) + Chondroitin sulfate A (GalNAc4S-GlcA) and B (IdoA2S-GalNAc4S), precursor 2 (MNXM148157)
Not balanced or not checked.
Compounds:
- UDP (MNXM1102128; chebi:58223), C9H11N2O12P2, charge -3, SMILES O=C1C=CN([C@@H]2O[C@H](COP(=O)([O-])OP(=O)([O-])[O-])[C@@H](O)[C@H]2O)C(=O)N1
- Chondroitin sulfate A (GalNAc4S-GlcA) and B (IdoA2S-GalNAc4S), precursor 3 (MNXM147449; biggM:cs_a_b_pre3)
- UDP-N-acetyl-alpha-D-glucosamine (MNXM1104529; chebi:57705), C17H25N3O17P2, charge -2, SMILES CC(=O)N[C@H]1[C@@H](OP(=O)([O-])OP(=O)([O-])OC[C@H]2O[C@@H](N3C=CC(=O)NC3=O)[C@H](O)[C@@H]2O)O[C@H](CO)[C@@H](O)[C@@H]1O
- Chondroitin sulfate A (GalNAc4S-GlcA) and B (IdoA2S-GalNAc4S), precursor 2 (MNXM148157; biggM:cs_a_b_pre2)

The same reaction in each source database:
- BiGG: H+ + Chondroitin sulfate A (GalNAc4S-GlcA) and B (IdoA2S-GalNAc4S), precursor 3 + UDP C9H11N2O12P2 = Chondroitin sulfate A (GalNAc4S-GlcA) and B (IdoA2S-GalNAc4S), precursor 2 + UDP-N-acetyl-D-glucosamine

Names: Uridine diphosphoacetylgalactosamine-chondroitin acetylgalactosaminyltransferase II, Golgi

Source identifiers: BiGG GALNACT2g
MetaNetX MNXR99997
